MNXR142638: R group artificial flux

Reaction: 8 FADH2 (MNXM1105762) [side 1] + CoA (MNXM727276) [side 1] + 8 (9Z,12Z)-octadecadienoyl-CoA (MNXM735506) [side 2] + 8 NADPH (MNXM738702) [side 1] = 8 FAD (MNXM1364149) [side 1] + 9 R group 2 Coenzyme A (MNXM162348) [side 2] + 8 NADP(+) (MNXM5) [side 1]
Not balanced or not checked. Transport between compartments.

The same reaction in each source database:
- BiGG ARTFR210_cho (R group artificial flux): Flavin adenine dinucleotide oxidized [mitochondrion] + Nicotinamide adenine dinucleotide phosphate [mitochondrion] + 1.125 R group 2 Coenzyme A [cytosol] = 0.125 Coenzyme A [mitochondrion] + Flavin adenine dinucleotide reduced [mitochondrion] + H+ [mitochondrion] + Nicotinamide adenine dinucleotide phosphate - reduced [mitochondrion] + Linoleic coenzyme A [cytosol]
